Ndufa10 (MGI:MGI:1914523)
GO-CAM causal activity model. Organism: Mus musculus.

Annotated activities:
- Ndufa10 has NADH dehydrogenase (ubiquinone) activity [direct assay: PMID 24652937]
- Ndufa10 acts causally upstream of or within mitochondrial electron transport, NADH to ubiquinone [direct assay: PMID 24652937]
Other statements:
- Ndufa10 (located in mitochondrion (part of brain)) [high throughput direct assay: PMID 14651853]
- Ndufa10 (located in mitochondrion (part of heart)) [high throughput direct assay: PMID 14651853]
- Ndufa10 (located in mitochondrion (part of liver)) [high throughput direct assay: PMID 14651853]
- Ndufa10 (located in mitochondrion (part of metanephros)) [high throughput direct assay: PMID 14651853]
- Ndufa10 (located in mitochondrion) [high throughput direct assay: PMID 18614015]